Comparison between recombinant Shh- and EVsShh+-activated pathways modulating angiogenesis and apoptosis in endothelial cells
Extracellular Vesicles as Therapeutic Tools in Cardiovascular Diseases. Audrey Fleury, et al. Front Immunol. 2014;5:370. PMC4120684, F2

Comparison between recombinant Shh- and EVsShh+-activated pathways modulating angiogenesis and apoptosis in endothelial cells. (A) Recombinant Shh protein was shown to promote migration and capillary formation through SMO-Gi coupled and PI3K activation, triggering ROCK pathway activation, and downstream targets (MMP-9 and osteopontin). Such activation illustrates the importance of non-canonical pathways in Shh-induced angiogenesis processes. Despite Shh induction of Gli nuclear translocation in endothelial cells, role of canonical signaling on vascular function remains elusive. Finally, activation of Hh signaling counteracts non-canonical PTC-induced caspase-3 cleavage and protects endothelial cells against apoptosis. (B) EVsShh+ were demonstrated to use similar pathways than those described for recombinant Shh protein. They additionally induce functional and mature blood vessel formation by enhancing mRNA expression of several pro-angiogenic factors, especially VEGF and decreasing mRNA of anti-angiogenic TGFβ. EVsShh+ also exert vasculoprotective effects by inducing anti-oxidants defenses, particularly through direct transfer of antioxidant enzymes (SOD, catalase) concurring to decrease ROS intracellular levels. SMO, smoothened; PI3K, phosphoinositide-3-kinase; ROCK, Rho-associated protein kinase; MMP-9, matrix metalloproteinase-9; Hh, Hedgehog; PTC, Patched; VEGF, vascular endothelial growth factor; TGFβ, transforming growth factor β; SOD, superoxide dismutase; ROS, reactive oxygen species.

Possible Homo sapiens genes, matched automatically to the figure's text: SHH, SMO, RHOA, HGF, MMP1
